Iswi, Imitation SWI (Drosophila melanogaster)

Lipid-related gene in the LIPID MAPS Proteome Database (LMP008863). Gene ID 36390. UniProt Q24368.

Synonyms: ACF; anon-EP1279744.124; CG8625; CHRAC; dCHRAC; dISWI; Dmel\CG8625; dNURF; ISW; iswi; ISWI; NURF; NURF 140; Nurf-140; NURF-140; p140; p140/ISWI; SWI
Map Location: 49B10-49B10
EC Number: 3.6.4.-
GO function: ATP binding (ISS); DNA binding (IEA); DNA helicase activity (TAS); DNA-dependent ATPase activity (IDA); chromatin binding (IEA); nucleosome-dependent ATPase activity (IDA); nucleotide binding (TAS); transcription factor binding (IPI)
GO process: ATP catabolic process (IDA); ATP-dependent chromatin remodeling (IEA); DNA duplex unwinding (TAS); chromatin assembly or disassembly (IDA); chromatin organization (IMP); chromatin remodeling (ISS); dendrite morphogenesis (IMP); ecdysone receptor-mediated signaling pathway (IGI); muscle organ development (IMP); negative regulation of transcription, DNA-templated (IMP); nuclear speck organization (IMP); nucleosome assembly (IDA); nucleosome mobilization (IDA); nucleosome positioning (IDA); positive regulation of transcription from RNA polymerase II promoter (IMP); positive regulation of transcription, DNA-templated (TAS); regulation of circadian rhythm (IMP); regulation of transcription from RNA polymerase II promoter (IMP); regulation of transcription, DNA-templated (IDA); transcription, DNA-templated (IDA)
GO component: ACF complex (IDA); CHRAC (IDA); NURF complex (IDA); RSF complex (IPI); nucleus (IDA); polytene chromosome (IDA); transcription factor complex (IPI)
Domains: DBINO domain; Helicase superfamily 1/2, ATP-binding domain; Helicase, C-terminal; Homeodomain-like; ISWI, HAND domain; P-loop containing nucleoside triphosphate hydrolase; SANT domain; SANT/Myb domain; SLIDE domain; SNF2-related